# C1b-C2b:*-*:C1b+C1c-C1b+C2c; C1c-C2c:*-*:C1a+C1b+C5a-C1a+C2b+C5a
KEGG reaction class RC01942 (atom-type changes at the reaction centre, the different atoms and the matched atoms)

## Substrate-product pairs
(25S)-3-Oxocholest-4-en-26-oyl-CoA / 3-Oxocholest-4,24-dien-26-oyl-CoA
(24E)-3alpha,7alpha,12alpha-Trihydroxy-5beta-cholest-24-enoyl-CoA / (25S)-3alpha,7alpha,12alpha-Trihydroxy-5beta-cholestan-26-oyl-CoA
3alpha,7alpha,12alpha-Trihydroxy-5beta-cholestanoyl-CoA / (24E)-3alpha,7alpha,12alpha-Trihydroxy-5beta-cholest-24-enoyl-CoA
(24E)-3alpha,7alpha-Dihydroxy-5beta-cholest-24-enoyl-CoA / (25S)-3alpha,7alpha-Dihydroxy-5beta-cholestanoyl-CoA
3alpha,7alpha-Dihydroxy-5beta-cholestanoyl-CoA / (24E)-3alpha,7alpha-Dihydroxy-5beta-cholest-24-enoyl-CoA

## Reactions
(25S)-3-Oxocholest-4-en-26-oyl-CoA + Acceptor <=> 3-Oxocholest-4,24-dien-26-oyl-CoA + Reduced acceptor (R13463)
(25S)-3alpha,7alpha,12alpha-Trihydroxy-5beta-cholestan-26-oyl-CoA + Acceptor <=> (24E)-3alpha,7alpha,12alpha-Trihydroxy-5beta-cholest-24-enoyl-CoA + Reduced acceptor (R08735)
3alpha,7alpha,12alpha-Trihydroxy-5beta-cholestanoyl-CoA + FAD <=> (24E)-3alpha,7alpha,12alpha-Trihydroxy-5beta-cholest-24-enoyl-CoA + FADH2 (R04592)
(25S)-3alpha,7alpha-Dihydroxy-5beta-cholestanoyl-CoA + Acceptor <=> (24E)-3alpha,7alpha-Dihydroxy-5beta-cholest-24-enoyl-CoA + Reduced acceptor (R08740)
3alpha,7alpha-Dihydroxy-5beta-cholestanoyl-CoA + FAD <=> (24E)-3alpha,7alpha-Dihydroxy-5beta-cholest-24-enoyl-CoA + FADH2 (R04547)

## Pathways
Primary bile acid biosynthesis (rn00120)
Steroid degradation (rn00984)
Metabolic pathways (rn01100)
Microbial metabolism in diverse environments (rn01120)

## Orthologs
acyl-ACP dehydrogenase [EC:1.3.99.-] (K00257)
3alpha,7alpha,12alpha-trihydroxy-5beta-cholestanoyl-CoA 24-hydroxylase [EC:1.17.99.3] (K10214)
3-oxocholest-4-en-26-oyl-CoA dehydrogenase alpha subunit [EC:1.3.99.-] (K22818)
3-oxocholest-4-en-26-oyl-CoA dehydrogenase beta subunit [EC:1.3.99.-] (K22819)
